A mathematical model

Component AP1
  values: AP1 = 0.01 micromolar
  d(AP1)/dtime = (v_sap1 * GF / (K_agf + GF) - k_dap1 * AP1) * eps
Component pRB
  values: pRB = 1 micromolar
  d(pRB)/dtime = (v_sprb - k_pc1 * pRB * E2F + k_pc2 * pRBc1 - V_1 * pRB / (K_1 + pRB) * (Md + Mdp27) + V_2 * pRBp / (K_2 + pRBp) - k_dprb * pRB) * eps
Component pRBc1
  values: pRBc1 = 0.1 micromolar
  d(pRBc1)/dtime = (k_pc1 * pRB * E2F - k_pc2 * pRBc1) * eps
Component pRBp
  values: pRBp = 0.25 micromolar
  d(pRBp)/dtime = (V_1 * pRB / (K_1 + pRB) * (Md + Mdp27) - V_2 * pRBp / (K_2 + pRBp) - V_3 * pRBp / (K_3 + pRBp) * Me + V_4 * pRBpp / (K_4 + pRBpp) - k_pc3 * pRBp * E2F + k_pc4 * pRBc2 - k_dpRBp * pRBp) * eps
Component pRBc2
  values: pRBc2 = 0.05 micromolar
  d(pRBc2)/dtime = (k_pc3 * pRBp * E2F - k_pc4 * pRBc2) * eps
Component pRBpp
  values: pRBpp = 0.1 micromolar
  d(pRBpp)/dtime = (V_3 * pRBp / (K_3 + pRBp) * Me - V_4 * pRBpp / (K_4 + pRBpp) - k_dpRBpp * pRBpp) * eps
Component E2F
  values: E2F = 0.01 micromolar
  d(E2F)/dtime = (v_se2f - k_pc1 * pRB * E2F + k_pc2 * pRBc1 - k_pc3 * pRBp * E2F + k_pc4 * pRBc2 - V_1e2f * Ma * E2F / (K_1e2f + E2F) + V_2e2f * E2Fp / (K_2e2f + E2Fp) - k_de2f * E2F) * eps
Component E2Fp
  values: E2Fp = 0.01 micromolar
  d(E2Fp)/dtime = (V_1e2f * Ma * E2F / (K_1e2f + E2F) - V_2e2f * E2Fp / (K_2e2f + E2Fp) - k_de2fp * E2Fp) * eps
Component Cd
  values: Cd = 0.01 micromolar
  d(Cd)/dtime = (k_cd1 * AP1 + k_cd2 * E2F * K_i7 / (K_i7 + pRB) * K_i8 / (K_i8 + pRBp) - k_com1 * Cd * (Cdk4_tot - (Mdi + Md + Mdp27)) + k_decom1 * Mdi - V_dd * Cd / (K_dd + Cd) - k_ddd * Cd) * eps
Component Mdi
  values: Mdi = 0.01 micromolar
  d(Mdi)/dtime = (k_com1 * Cd * (Cdk4_tot - (Mdi + Md + Mdp27)) - k_decom1 * Mdi + V_m2d * Md / (K_2d + Md) - V_m1d * Mdi / (K_1d + Mdi)) * eps
Component Md
  values: Md = 0.01 micromolar
  d(Md)/dtime = (V_m1d * Mdi / (K_1d + Mdi) - V_m2d * Md / (K_2d + Md) - k_c1 * Md * p27 + k_c2 * Mdp27) * eps
Component Mdp27
  values: Mdp27 = 0.01 micromolar
  d(Mdp27)/dtime = (k_c1 * Md * p27 - k_c2 * Mdp27) * eps
Component Ce
  values: Ce = 0.01 micromolar
  d(Ce)/dtime = (k_ce * E2F * K_i9 / (K_i9 + pRB) * K_i10 / (K_i10 + pRBp) - k_com2 * Ce * (Cdk2_tot - (Mei + Me + Mep27 + Mai + Ma + Map27)) + k_decom2 * Mei - V_de * Skp2 / (K_dceskp2 + Skp2) * Ce / (K_de + Ce) - k_dde * Ce) * eps
Component Mei
  values: Mei = 0.01 micromolar
  d(Mei)/dtime = (k_com2 * Ce * (Cdk2_tot - (Mei + Me + Mep27 + Mai + Ma + Map27)) - k_decom2 * Mei + V_m2e * (Wee1 + i_b1) * Me / (K_2e + Me) - V_m1e * Pe * Mei / (K_1e + Mei)) * eps
Component Me
  values: Me = 0.01 micromolar
  d(Me)/dtime = (V_m1e * Pe * Mei / (K_1e + Mei) - V_m2e * (Wee1 + i_b1) * Me / (K_2e + Me) - k_c3 * Me * p27 + k_c4 * Mep27) * eps
Component Skp2
  values: Skp2 = 0.01 micromolar
  d(Skp2)/dtime = (v_sskp2 - V_dskp2 * Skp2 / (K_dskp2 + Skp2) * Cdh1a / (K_cdh1 + Cdh1a) - k_ddskp2 * Skp2) * eps
Component Mep27
  values: Mep27 = 0.01 micromolar
  d(Mep27)/dtime = (k_c3 * Me * p27 - k_c4 * Mep27) * eps
Component Pei
  values: Pei = 0.01 micromolar
  d(Pei)/dtime = (v_spei + V_6e * (x_e1 + x_e2 * Chk1) * Pe / (K_6e + Pe) - V_m5e * (Me + a_e) * Pei / (K_5e + Pei) - k_dpei * Pei) * eps
Component Pe
  values: Pe = 0.01 micromolar
  d(Pe)/dtime = (V_m5e * (Me + a_e) * Pei / (K_5e + Pei) - V_6e * (x_e1 + x_e2 * Chk1) * Pe / (K_6e + Pe) - k_dpe * Pe) * eps
Component Ca
  values: Ca = 0.01 micromolar
  d(Ca)/dtime = (k_ca * E2F * K_i11 / (K_i11 + pRB) * K_i12 / (K_i12 + pRBp) - k_com3 * Ca * (Cdk2_tot - (Mei + Me + Mep27 + Mai + Ma + Map27)) + k_decom3 * Mai - V_da * Ca / (K_da + Ca) * Cdc20a / (K_acdc20 + Cdc20a) - k_dda * Ca) * eps
Component Mai
  values: Mai = 0.01 micromolar
  d(Mai)/dtime = (k_com3 * Ca * (Cdk2_tot - (Mei + Me + Mep27 + Mai + Ma + Map27)) - k_decom3 * Mai + V_m2a * (Wee1 + i_b2) * Ma / (K_2a + Ma) - V_m1a * Pa * Mai / (K_1a + Mai)) * eps
Component Ma
  values: Ma = 0.01 micromolar
  d(Ma)/dtime = (V_m1a * Pa * Mai / (K_1a + Mai) - V_m2a * (Wee1 + i_b2) * Ma / (K_2a + Ma) - k_c5 * Ma * p27 + k_c6 * Map27) * eps
Component Map27
  values: Map27 = 0.01 micromolar
  d(Map27)/dtime = (k_c5 * Ma * p27 - k_c6 * Map27) * eps
Component p27
  values: p27 = 0.01 micromolar
  d(p27)/dtime = (v_s1p27 + v_s2p27 * E2F * K_i13 / (K_i13 + pRB) * K_i14 / (K_i14 + pRBp) - k_c1 * Md * p27 + k_c2 * Mdp27 - k_c3 * Me * p27 + k_c4 * Mep27 - k_c5 * Ma * p27 + k_c6 * Map27 - k_c7 * Mb * p27 + k_c8 * Mbp27 - V_1p27 * Me * p27 / (K_1p27 + p27) + V_2p27 * p27p / (K_2p27 + p27p) - k_ddp27 * p27) * eps
Component p27p
  values: p27p = 0.01 micromolar
  d(p27p)/dtime = (V_1p27 * Me * p27 / (K_1p27 + p27) - V_2p27 * p27p / (K_2p27 + p27p) - V_dp27p * Skp2 / (K_dp27skp2 + Skp2) * p27p / (K_dp27p + p27p) - k_ddp27p * p27p) * eps
Component Cdh1i
  values: Cdh1i = 0.01 micromolar
  d(Cdh1i)/dtime = (V_2cdh1 * Cdh1a / (K_2cdh1 + Cdh1a) * (Ma + Mb) - V_1cdh1 * Cdh1i / (K_1cdh1 + Cdh1i) - k_dcdh1i * Cdh1i) * eps
Component Cdh1a
  values: Cdh1a = 0.01 micromolar
  d(Cdh1a)/dtime = (v_scdh1a + V_1cdh1 * Cdh1i / (K_1cdh1 + Cdh1i) - V_2cdh1 * Cdh1a / (K_2cdh1 + Cdh1a) * (Ma + Mb) - k_dcdh1a * Cdh1a) * eps
Component Pai
  values: Pai = 0.01 micromolar
  d(Pai)/dtime = (v_spai + V_6a * (x_a1 + x_a2 * Chk1) * Pa / (K_6a + Pa) - V_m5a * (Ma + a_a) * Pai / (K_5a + Pai) - k_dpai * Pai) * eps
Component Pa
  values: Pa = 0.01 micromolar
  d(Pa)/dtime = (V_m5a * (Ma + a_a) * Pai / (K_5a + Pai) - V_6a * (x_a1 + x_a2 * Chk1) * Pa / (K_6a + Pa) - k_dpa * Pa) * eps
Component Cb
  values: Cb = 0.01 micromolar
  d(Cb)/dtime = (v_cb - k_com4 * Cb * (Cdk1_tot - (Mbi + Mb + Mbp27)) + k_decom4 * Mbi - V_db * Cb / (K_db + Cb) * (Cdc20a / (K_dbcdc20 + Cdc20a) + Cdh1a / (K_dbcdh1 + Cdh1a)) - k_ddb * Cb) * eps
Component Mbi
  values: Mbi = 0.01 micromolar
  d(Mbi)/dtime = (k_com4 * Cb * (Cdk1_tot - (Mbi + Mb + Mbp27)) - k_decom4 * Mbi + V_m2b * (Wee1 + i_b3) * Mb / (K_2b + Mb) - V_m1b * Pb * Mbi / (K_1b + Mbi)) * eps
Component Mb
  values: Mb = 0.01 micromolar
  d(Mb)/dtime = (V_m1b * Pb * Mbi / (K_1b + Mbi) - V_m2b * (Wee1 + i_b3) * Mb / (K_2b + Mb) - k_c7 * Mb * p27 + k_c8 * Mbp27) * eps
Component Mbp27
  values: Mbp27 = 0.01 micromolar
  d(Mbp27)/dtime = (k_c7 * Mb * p27 - k_c8 * Mbp27) * eps
Component Cdc20i
  values: Cdc20i = 0.01 micromolar
  d(Cdc20i)/dtime = (v_scdc20i - V_m3b * Mb * Cdc20i / (K_3b + Cdc20i) + V_m4b * Cdc20a / (K_4b + Cdc20a) - k_dcdc20i * Cdc20i) * eps
Component Cdc20a
  values: Cdc20a = 0.01 micromolar
  d(Cdc20a)/dtime = (V_m3b * Mb * Cdc20i / (K_3b + Cdc20i) - V_m4b * Cdc20a / (K_4b + Cdc20a) - k_dcdc20a * Cdc20a) * eps
Component Pbi
  values: Pbi = 0.01 micromolar
  d(Pbi)/dtime = (v_spbi + V_6b * (x_b1 + x_b2 * Chk1) * Pb / (K_6b + Pb) - V_m5b * (Mb + a_b) * Pbi / (K_5b + Pbi) - k_dpbi * Pbi) * eps
Component Pb
  values: Pb = 0.01 micromolar
  d(Pb)/dtime = (V_m5b * (Mb + a_b) * Pbi / (K_5b + Pbi) - V_6b * (x_b1 + x_b2 * Chk1) * Pb / (K_6b + Pb) - k_dpb * Pb) * eps
Component Wee1
  values: Wee1 = 0.1 micromolar
  d(Wee1)/dtime = (v_swee1 + k_sw * Mw - V_m7b * (Mb + i_b) * Wee1 / (K_7b + Wee1) + V_m8b * Wee1p / (K_8b + Wee1p) - k_dwee1 * Wee1) * eps
Component Wee1p
  values: Wee1p = 0.01 micromolar
  d(Wee1p)/dtime = (V_m7b * (Mb + i_b) * Wee1 / (K_7b + Wee1) - V_m8b * Wee1p / (K_8b + Wee1p) - k_dwee1p * Wee1p) * eps
Component Cdc45
  values: Cdc45 = 0.01 micromolar
  d(Cdc45)/dtime = (V_1cdc45 * Me * (Cdc45_tot - Cdc45) / (K_1cdc45 + Cdc45_tot - Cdc45) - V_2cdc45 * Cdc45 / (K_2cdc45 + Cdc45) - k_spol * (Pol_tot - Pol) * Cdc45 + k_dpol * Pol) * eps
Component Pol
  values: Pol = 0.01 micromolar
  d(Pol)/dtime = (k_spol * (Pol_tot - Pol) * Cdc45 - k_dpol * Pol) * eps
Component Primer
  values: Primer = 0.01 micromolar
  d(Primer)/dtime = (k_sprim * Pol - k_dprim * Primer - k_aatr * (ATR_tot - ATR) * Primer + k_datr * ATR) * eps
Component ATR
  values: ATR = 0.01 micromolar
  d(ATR)/dtime = (k_aatr * (ATR_tot - ATR) * Primer - k_datr * ATR) * eps
Component Chk1
  values: Chk1 = 0.01 micromolar
  d(Chk1)/dtime = (V_1chk * ATR * (Chk1_tot - Chk1) / (K_1chk + Chk1_tot - Chk1) - V_2chk * Chk1 / (K_2chk + Chk1)) * eps
Component Mw
  values: Mw = 0 micromolar
  d(Mw)/dtime = v_sw * BN^n_gerard / (K_iw^n_gerard + BN^n_gerard) - v_dw * Mw / (K_dw + Mw)
Component X
  values: X = 0.01 micromolar
  d(X)/dtime = (V_1x * Ma * (X_tot - X) / (K_1x + X_tot - X) - V_2x * X / (K_2x + X)) * eps
Component CbA
  values: CbA = 0.01 micromolar
  d(CbA)/dtime = (v_cb * X * 1 - k_com4 * CbA * (Cdk1_tot - (Mbi + Mb + Mbp27)) + k_decom4 * Mbi - V_db * CbA / (K_db + CbA) * (Cdc20a / (K_dbcdc20 + Cdc20a) + Cdh1a / (K_dbcdh1 + Cdh1a)) - k_ddb * CbA) * eps
Component MP
  values: MP = 0.1 nanomolar, vsP = 2.4 nano flux, vmP = 2.2 nano flux, kdmp = 0.02 first order rate constant nano, KAP = 0.6 nanomolar, KmP = 0.3 nanomolar
  d(MP)/dtime = vsP * BN^n / (KAP^n + BN^n) - (vmP * MP / (KmP + MP) + kdmp * MP)
Component MC
  values: MC = 1.2 nanomolar, vsC = 2.2 nano flux, vmC = 2 nano flux, kdmc = 0.02 first order rate constant nano, KAC = 0.6 nanomolar, KmC = 0.4 nanomolar
  d(MC)/dtime = vsC * BN^n / (KAC^n + BN^n) - (vmC * MC / (KmC + MC) + kdmc * MC)
Component MB
  values: MB = 9 nanomolar, vsB = 1.8 nano flux, vmB = 1.3 nano flux, kdmb = 0.02 first order rate constant nano, KIB = 2.2 nanomolar, KmB = 0.4 nanomolar
  d(MB)/dtime = vsB * KIB^m / (KIB^m + RN^m) - (vmB * MB / (KmB + MB) + kdmb * MB)
Component MR
  values: MR = 1.5 nanomolar, vsR = 1.6 nano flux, vmR = 1.6 nano flux, kdmr = 0.02 first order rate constant nano, KAR = 0.6 nanomolar, KmR = 0.4 nanomolar
  d(MR)/dtime = vsR * BN^h / (KAR^h + BN^h) - (vmR * MR / (KmR + MR) + kdmr * MR)
Component PC
  values: PC = 0.1 nanomolar
  d(PC)/dtime = ksP * MP + V2P * PCP / (Kdp + PCP) + k4 * PCC - (V1P * PC / (Kp + PC) + k3 * PC * CC + kdn * PC)
Component CC
  values: CC = 0.1 nanomolar
  d(CC)/dtime = ksC * MC + V2C * CCP / (Kdp + CCP) + k4 * PCC - (V1C * CC / (Kp + CC) + k3 * PC * CC + kdnc * CC)
Component RC
  values: RC = 0.1 nanomolar
  d(RC)/dtime = ksR * MR + k10 * RN - (k9 * RC + vdRC * RC / (Kd + RC) + kdn * RC)
Component PCP
  values: PCP = 0.1 nanomolar
  d(PCP)/dtime = V1P * PC / (Kp + PC) - (V2P * PCP / (Kdp + PCP) + vdPC * PCP / (Kd + PCP) + kdn * PCP)
Component CCP
  values: CCP = 0.1 nanomolar
  d(CCP)/dtime = V1C * CC / (Kp + CC) - (V2C * CCP / (Kdp + CCP) + vdCC * CCP / (Kd + CCP) + kdn * CCP)
Component PCC
  values: PCC = 0.1 nanomolar
  d(PCC)/dtime = V2PC * PCCP / (Kdp + PCCP) + k3 * PC * CC + k2 * PCN - (V1PC * PCC / (Kp + PCC) + k4 * PCC + k1 * PCC + kdn * PCC)
Component PCN
  values: PCN = 0.1 nanomolar
  d(PCN)/dtime = V4PC * PCNP / (Kdp + PCNP) + k1 * PCC + k8 * IN - (V3PC * PCN / (Kp + PCN) + k2 * PCN + k7 * BN * PCN + kdn * PCN)
Component RN
  values: RN = 0.1 nanomolar
  d(RN)/dtime = k9 * RC - (k10 * RN + vdRN * RN / (Kd + RN) + kdn * RN)
Component PCCP
  values: PCCP = 0.1 nanomolar
  d(PCCP)/dtime = V1PC * PCC / (Kp + PCC) - (V2PC * PCCP / (Kdp + PCCP) + vdPCC * PCCP / (Kd + PCCP) + kdn * PCCP)
Component PCNP
  values: PCNP = 0.1 nanomolar
  d(PCNP)/dtime = V3PC * PCN / (Kp + PCN) - (V4PC * PCNP / (Kdp + PCNP) + vdPCN * PCNP / (Kd + PCNP) + kdn * PCNP)
Component BC
  values: BC = 0.1 nanomolar
  d(BC)/dtime = V2B * BCP / (Kdp + BCP) + k6 * BN + ksB * MB - (V1B * BC / (Kp + BC) + k5 * BC + kdn * BC)
Component BCP
  values: BCP = 0.1 nanomolar
  d(BCP)/dtime = V1B * BC / (Kp + BC) - (V2B * BCP / (Kdp + BCP) + vdBC * BCP / (Kd + BCP) + kdn * BCP)
Component BN
  values: BN = 0.1 nanomolar
  d(BN)/dtime = V4B * BNP / (Kdp + BNP) + k5 * BC + k8 * IN - (V3B * BN / (Kp + BN) + k6 * BN + k7 * BN * PCN + kdn * BN)
Component BNP
  values: BNP = 0.1 nanomolar
  d(BNP)/dtime = V3B * BN / (Kp + BN) - (V4B * BNP / (Kdp + BNP) + vdBN * BNP / (Kd + BNP) + kdn * BNP)
Component IN
  values: IN = 0.1 nanomolar
  d(IN)/dtime = k7 * BN * PCN - (k8 * IN + vdIN * IN / (Kd + IN) + kdn * IN)
Component model_parameters
  values: GF = 1 micromolar, eps = 17, K_agf = 0.1 micromolar, k_dap1 = 0.15 first order rate constant, v_sap1 = 1 flux, k_de2f = 0.002 first order rate constant, k_de2fp = 1.1 first order rate constant, k_dprb = 0.01 first order rate constant, k_dpRBp = 0.06 first order rate constant, k_dpRBpp = 0.04 first order rate constant, k_pc1 = 0.05 second order rate constant, k_pc2 = 0.5 first order rate constant, k_pc3 = 0.025 second order rate constant, k_pc4 = 0.5 first order rate constant, K_1 = 0.1 micromolar, K_2 = 0.1 micromolar, K_3 = 0.1 micromolar, K_4 = 0.1 micromolar, V_1 = 2.2 first order rate constant, V_2 = 2 flux, V_3 = 1 first order rate constant, V_4 = 2 flux, K_1e2f = 5 micromolar, K_2e2f = 5 micromolar, V_1e2f = 4 first order rate constant, V_2e2f = 0.75 flux, v_se2f = 0.17 flux, v_sprb = 0.8 flux, Cdk4_tot = 1.5 micromolar, K_i7 = 0.1 micromolar, K_i8 = 2 micromolar, k_cd1 = 0.4 first order rate constant, k_cd2 = 0.005 first order rate constant, k_decom1 = 0.1 first order rate constant, k_com1 = 0.175 second order rate constant, k_c1 = 0.15 second order rate constant, k_c2 = 0.05 first order rate constant, k_ddd = 0.005 first order rate constant, K_dd = 0.1 micromolar, K_1d = 0.1 micromolar, K_2d = 0.1 micromolar, V_dd = 5 flux, V_m1d = 1 flux, V_m2d = 0.2 flux, a_e = 0.25 micromolar, Cdk2_tot = 2 micromolar, i_b1 = 0.5 micromolar, K_i9 = 0.1 micromolar, K_i10 = 2 micromolar, k_ce = 0.29 first order rate constant, k_c3 = 0.2 second order rate constant, k_c4 = 0.1 first order rate constant, k_decom2 = 0.1 first order rate constant, k_com2 = 0.2 second order rate constant, k_dde = 0.005 first order rate constant, k_ddskp2 = 0.005 first order rate constant, k_dpe = 0.075 first order rate constant, k_dpei = 0.15 first order rate constant, K_de = 0.1 micromolar, K_dceskp2 = 2 micromolar, K_dskp2 = 0.5 micromolar, K_cdh1 = 0.4 micromolar, K_1e = 0.1 micromolar, K_2e = 0.1 micromolar, K_5e = 0.1 micromolar, K_6e = 0.1 micromolar, V_de = 3 flux, V_dskp2 = 1.1 flux, V_m1e = 2 first order rate constant, V_m2e = 1.4 first order rate constant, V_m5e = 5 first order rate constant, V_6e = 0.8 flux, v_spei = 0.13 flux, v_sskp2 = 0.15 flux, x_e1 = 1, x_e2 = 1 per micromolar, a_a = 0.2 micromolar, i_b2 = 0.5 micromolar, K_i11 = 0.1 micromolar, K_i12 = 2 micromolar, K_i13 = 0.1 micromolar, K_i14 = 2 micromolar, k_ca = 0.0375 first order rate constant, k_decom3 = 0.1 first order rate constant, k_com3 = 0.2 second order rate constant, k_c5 = 0.15 second order rate constant, k_c6 = 0.125 first order rate constant, k_dda = 0.005 first order rate constant, k_ddp27 = 0.06 first order rate constant, k_ddp27p = 0.01 first order rate constant, k_dcdh1a = 0.1 first order rate constant, k_dcdh1i = 0.2 first order rate constant, k_dpa = 0.075 first order rate constant, k_dpai = 0.15 first order rate constant, K_da = 1.1 micromolar, K_dp27p = 0.1 micromolar, K_dp27skp2 = 0.1 micromolar, K_acdc20 = 2 micromolar, K_1a = 0.1 micromolar, K_2a = 0.1 micromolar, K_1cdh1 = 0.01 micromolar, K_2cdh1 = 0.01 micromolar, K_5a = 0.1 micromolar, K_6a = 0.1 micromolar, K_1p27 = 0.5 micromolar, K_2p27 = 0.5 micromolar, V_dp27p = 5 flux, V_da = 2.5 flux, V_m1a = 2 first order rate constant, V_m2a = 1.85 first order rate constant, V_m5a = 4 first order rate constant, V_6a = 1 flux, v_scdh1a = 0.11 flux, v_spai = 0.105 flux, v_s1p27 = 0.8 flux, v_s2p27 = 0.1 first order rate constant, V_1cdh1 = 1.25 flux, V_2cdh1 = 8 first order rate constant, V_1p27 = 100 first order rate constant, V_2p27 = 0.1 flux, x_a1 = 1, x_a2 = 1 per micromolar, a_b = 0.11 micromolar, Cdk1_tot = 0.5 micromolar, i_b = 0.75 micromolar, i_b3 = 0.5 micromolar, k_c7 = 0.12 second order rate constant, k_c8 = 0.2 first order rate constant, k_decom4 = 0.1 first order rate constant, k_com4 = 0.25 second order rate constant, k_dcdc20a = 0.05 first order rate constant, k_dcdc20i = 0.14 first order rate constant, k_ddb = 0.005 first order rate constant, k_dpb = 0.1 first order rate constant, k_dpbi = 0.2 first order rate constant, k_dwee1 = 0.1 first order rate constant, k_dwee1p = 0.2 first order rate constant, K_db = 0.005 micromolar, K_dbcdc20 = 0.2 micromolar, K_dbcdh1 = 0.1 micromolar, k_sw = 5 first order rate constant, K_1b = 0.1 micromolar, K_2b = 0.1 micromolar, K_3b = 0.1 micromolar, K_4b = 0.1 micromolar, K_5b = 0.1 micromolar, K_6b = 0.1 micromolar, K_7b = 0.1 micromolar, K_8b = 0.1 micromolar, v_cb = 0.05 flux, V_db = 0.06 flux, V_m1b = 3.9 first order rate constant, V_m2b = 2.1 first order rate constant, v_scdc20i = 0.1 flux, V_m3b = 8 first order rate constant, V_m4b = 0.7 flux, V_m5b = 5 first order rate constant, V_6b = 1 flux, V_m7b = 1.2 first order rate constant, V_m8b = 1 flux, v_spbi = 0.12 flux, v_swee1 = 0.06 flux, x_b1 = 1, x_b2 = 1 per micromolar, ATR_tot = 0.5 micromolar, Chk1_tot = 0.5 micromolar, Cdc45_tot = 0.5 micromolar, k_aatr = 0.022 second order rate constant, k_datr = 0.15 first order rate constant, k_dpol = 0.2 first order rate constant, k_dprim = 0.15 first order rate constant, k_spol = 0.8 second order rate constant, k_sprim = 0.05 first order rate constant, K_1cdc45 = 0.02 micromolar, K_2cdc45 = 0.02 micromolar, K_1chk = 0.5 micromolar, K_2chk = 0.5 micromolar, Pol_tot = 0.5 micromolar, V_1cdc45 = 0.8 first order rate constant, V_2cdc45 = 0.12 flux, V_1chk = 4 first order rate constant, V_2chk = 0.1 flux, K_dw = 0.5 micromolar, K_iw = 0.5 nanomolar, n_gerard = 4, v_dw = 0.12 flux, v_sw = 0 flux, k1 = 0.8 first order rate constant nano, k2 = 0.4 first order rate constant nano, k3 = 0.8 second order rate constant nano, k4 = 0.4 first order rate constant nano, k5 = 0.8 first order rate constant nano, k6 = 0.4 first order rate constant nano, k7 = 1 second order rate constant nano, k8 = 0.2 first order rate constant nano, k9 = 0.8 first order rate constant nano, k10 = 0.4 first order rate constant nano, kdnc = 0.02 first order rate constant nano, kdn = 0.02 first order rate constant nano, ksB = 0.32 first order rate constant nano, ksC = 3.2 first order rate constant nano, ksP = 1.2 first order rate constant nano, ksR = 1.7 first order rate constant nano, m = 2, n = 2, h = 2, Kd = 0.3 nanomolar, Kdp = 0.1 nanomolar, Kp = 1.006 nanomolar, V1B = 1.4 nano flux, V1C = 1.2 nano flux, V1P = 9.6 nano flux, V1PC = 2.4 nano flux, V2B = 0.2 nano flux, V2C = 0.2 nano flux, V2P = 0.6 nano flux, V2PC = 0.2 nano flux, V3B = 1.4 nano flux, V3PC = 2.4 nano flux, V4B = 0.4 nano flux, V4PC = 0.2 nano flux, vdBC = 3 nano flux, vdBN = 3 nano flux, vdCC = 1.4 nano flux, vdIN = 1.6 nano flux, vdPC = 3.4 nano flux, vdPCC = 1.4 nano flux, vdPCN = 1.4 nano flux, vdRC = 4.4 nano flux, vdRN = 0.8 nano flux, K_1x = 0.1 micromolar, K_2x = 0.1 micromolar, V_1x = 10 first order rate constant, V_2x = 2 flux, X_tot = 1 micromolar

This is Temporal self-organization of the cyclin/Cdk network driving the mammalian cell cycle (CellML model, repository aram148/annotations).

Publication: PMID 20007375

This CellML model runs in OpenCell and COR. It was created from equations [1] to [46]. The model parameters were taken from the Parameters document. The units have been checked and they are consistent. v_sw has been set to 0 in this particular model which means the model is de-coupled from the circadian clock. The CellML model runs to replicate the first part of figure 7B.
We propose an integrated computational model for the network of cyclin-dependent kinases (Cdks) that controls the dynamics of the mammalian cell cycle. The model contains four Cdk modules regulated by reversible phosphorylation, Cdk inhibitors, and protein synthesis or degradation. Growth factors (GFs) trigger the transition from a quiescent, stable steady state to self-sustained oscillations in the Cdk network. These oscillations correspond to the repetitive, transient activation of cyclin D/Cdk4-6 in G(1), cyclin E/Cdk2 at the G(1)/S transition, cyclin A/Cdk2 in S and at the S/G(2) transition, and cyclin B/Cdk1 at the G(2)/M transition. The model accounts for the following major properties of the mammalian cell cycle: (i) repetitive cell cycling in the presence of suprathreshold amounts of GF; (ii) control of cell-cycle progression by the balance between antagonistic effects of the tumor suppressor retinoblastoma protein (pRB) and the transcription factor E2F; and (iii) existence of a restriction point in G(1), beyond which completion of the cell cycle becomes independent of GF. The model also accounts for endoreplication. Incorporating the DNA replication checkpoint mediated by kinases ATR and Chk1 slows down the dynamics of the cell cycle without altering its oscillatory nature and leads to better separation of the S and M phases. The model for the mammalian cell cycle shows how the regulatory structure of the Cdk network results in its temporal self-organization, leading to the repetitive, sequential activation of the four Cdk modules that brings about the orderly progression along cell-cycle phases.
The original paper reference is cited below:
Temporal self-organization of the cyclin/Cdk network driving the mammalian cell cycle. Goldbeter A, Gerard C, 2009, Unite de Chronobiologie Theorique , 106(51), 21643-8. PubMed ID: 20007375